Pathway figure: Comparative analysis of long non-coding RNA expression profiles induced by resveratrol and metformin treatment for hepatic insulin resistance
Paper: Comparative analysis of long non-coding RNA expression profiles induced by resveratrol and metformin treatment for hepatic insulin resistance. Linyi Shu, et al. Int J Mol Med. 2021 Nov;48(5):206. PMC8480386, F9
Candidate Homo sapiens genes, from OCR of the figure and alias matching: SOCS3, IRS1, PIK3CA, PIK3CB, PIK3CD, PIK3CG, PIK3R3, PIK3R4, PIK3R5, PIK3R6, PIK3R1, PIK3R2, AKT1, AKT2, AKT3, G6PC1, PCK2

Caption: Resveratrol attenuates insulin resistance via the PI3K/Akt signaling pathway. SOCS3, suppressor of cytokine signaling 3; IRS-1, insulin receptor substrate 1; FOXO1, forkhead box O1; G6PC, glucose-6-phosphatase catalytic subunit 1; PEPCK, phosphoenolpyruvate carboxykinase 1.
